Organism: Bos taurus

Pathways
Cardiolipin Biosynthesis CL(16:0/18:1(9Z)/18:1(9Z)/18:2(9Z,12Z)) (SMP0077431); Cardiolipin Biosynthesis CL(16:0/18:1(9Z)/18:1(9Z)/20:4(5Z,8Z,11Z,14Z)) (SMP0077432); Cardiolipin Biosynthesis CL(16:0/18:1(9Z)/18:1(9Z)/22:5(4Z,7Z,10Z,13Z,16Z)) (SMP0077433); Cardiolipin Biosynthesis CL(16:0/18:1(9Z)/18:1(9Z)/22:5(7Z,10Z,13Z,16Z,19Z)) (SMP0077434); Cardiolipin Biosynthesis CL(16:0/18:1(9Z)/18:1(9Z)/22:6(4Z,7Z,10Z,13Z,16Z,19Z)) (SMP0077435); Cardiolipin Biosynthesis CL(16:0/18:1(9Z)/18:2(9Z,12Z)/16:0) (SMP0077436); Cardiolipin Biosynthesis CL(16:0/18:1(9Z)/18:2(9Z,12Z)/18:1(11Z)) (SMP0077437); Cardiolipin Biosynthesis CL(16:0/18:1(9Z)/18:2(9Z,12Z)/18:1(9Z)) (SMP0077438); Cardiolipin Biosynthesis CL(16:0/18:1(9Z)/18:2(9Z,12Z)/18:2(9Z,12Z)) (SMP0077439); Cardiolipin Biosynthesis CL(16:0/18:1(9Z)/20:4(5Z,8Z,11Z,14Z)/16:0) (SMP0077440); Cardiolipin Biosynthesis CL(16:0/18:1(9Z)/20:4(5Z,8Z,11Z,14Z)/18:1(11Z)) (SMP0077441); Cardiolipin Biosynthesis CL(16:0/18:1(9Z)/20:4(5Z,8Z,11Z,14Z)/18:1(9Z)) (SMP0077442); Cardiolipin Biosynthesis CL(16:0/18:1(9Z)/20:4(5Z,8Z,11Z,14Z)/20:4(5Z,8Z,11Z,14Z)) (SMP0077443); Cardiolipin Biosynthesis CL(16:0/18:1(9Z)/22:5(4Z,7Z,10Z,13Z,16Z)/16:0) (SMP0077444); Cardiolipin Biosynthesis CL(16:0/18:1(9Z)/22:5(4Z,7Z,10Z,13Z,16Z)/18:1(11Z)) (SMP0077445); Cardiolipin Biosynthesis CL(16:0/18:1(9Z)/22:5(4Z,7Z,10Z,13Z,16Z)/18:1(9Z)) (SMP0077446); Cardiolipin Biosynthesis CL(16:0/18:1(9Z)/22:5(4Z,7Z,10Z,13Z,16Z)/22:5(4Z,7Z,10Z,13Z,16Z)) (SMP0077447); Cardiolipin Biosynthesis CL(16:0/18:1(9Z)/22:5(4Z,7Z,10Z,13Z,16Z)/22:5(7Z,10Z,13Z,16Z,19Z)) (SMP0077448); Cardiolipin Biosynthesis CL(16:0/18:1(9Z)/22:5(7Z,10Z,13Z,16Z,19Z)/16:0) (SMP0077449); Cardiolipin Biosynthesis CL(16:0/18:1(9Z)/22:5(7Z,10Z,13Z,16Z,19Z)/18:1(11Z)) (SMP0077450); Cardiolipin Biosynthesis CL(16:0/18:1(9Z)/22:5(7Z,10Z,13Z,16Z,19Z)/18:1(9Z)) (SMP0077451); Cardiolipin Biosynthesis CL(16:0/18:1(9Z)/22:5(7Z,10Z,13Z,16Z,19Z)/22:5(4Z,7Z,10Z,13Z,16Z)) (SMP0077452); Cardiolipin Biosynthesis CL(16:0/18:1(9Z)/22:5(7Z,10Z,13Z,16Z,19Z)/22:5(7Z,10Z,13Z,16Z,19Z)) (SMP0077453); Cardiolipin Biosynthesis CL(16:0/18:1(9Z)/22:6(4Z,7Z,10Z,13Z,16Z,19Z)/16:0) (SMP0077454); Cardiolipin Biosynthesis CL(16:0/18:1(9Z)/22:6(4Z,7Z,10Z,13Z,16Z,19Z)/18:1(11Z)) (SMP0077455); Cardiolipin Biosynthesis CL(16:0/18:1(9Z)/22:6(4Z,7Z,10Z,13Z,16Z,19Z)/18:1(9Z)) (SMP0077456); Cardiolipin Biosynthesis CL(16:0/18:1(9Z)/22:6(4Z,7Z,10Z,13Z,16Z,19Z)/22:6(4Z,7Z,10Z,13Z,16Z,19Z)) (SMP0077457); Cardiolipin Biosynthesis CL(16:0/18:2(9Z,12Z)/16:0/18:2(9Z,12Z)) (SMP0077458); Cardiolipin Biosynthesis CL(16:0/18:2(9Z,12Z)/16:0/20:4(5Z,8Z,11Z,14Z)) (SMP0077459); Cardiolipin Biosynthesis CL(16:0/18:2(9Z,12Z)/16:0/22:5(4Z,7Z,10Z,13Z,16Z)) (SMP0077460); Cardiolipin Biosynthesis CL(16:0/18:2(9Z,12Z)/16:0/22:5(7Z,10Z,13Z,16Z,19Z)) (SMP0077461); Cardiolipin Biosynthesis CL(16:0/18:2(9Z,12Z)/16:0/22:6(4Z,7Z,10Z,13Z,16Z,19Z)) (SMP0077462); Cardiolipin Biosynthesis CL(16:0/18:2(9Z,12Z)/16:1(9Z)/16:0) (SMP0077463); Cardiolipin Biosynthesis CL(16:0/18:2(9Z,12Z)/16:1(9Z)/16:1(9Z)) (SMP0077464); Cardiolipin Biosynthesis CL(16:0/18:2(9Z,12Z)/16:1(9Z)/18:2(9Z,12Z)) (SMP0077465); Cardiolipin Biosynthesis CL(16:0/18:2(9Z,12Z)/18:0/16:0) (SMP0077466); Cardiolipin Biosynthesis CL(16:0/18:2(9Z,12Z)/18:0/18:0) (SMP0077467); Cardiolipin Biosynthesis CL(16:0/18:2(9Z,12Z)/18:0/18:2(9Z,12Z)) (SMP0077468); Cardiolipin Biosynthesis CL(16:0/18:2(9Z,12Z)/18:1(11Z)/16:0) (SMP0077469); Cardiolipin Biosynthesis CL(16:0/18:2(9Z,12Z)/18:1(11Z)/18:1(11Z)) (SMP0077470); Cardiolipin Biosynthesis CL(16:0/18:2(9Z,12Z)/18:1(11Z)/18:1(9Z)) (SMP0077471); Cardiolipin Biosynthesis CL(16:0/18:2(9Z,12Z)/18:1(11Z)/18:2(9Z,12Z)) (SMP0077472); Cardiolipin Biosynthesis CL(16:0/18:2(9Z,12Z)/18:1(9Z)/16:0) (SMP0077473); Cardiolipin Biosynthesis CL(16:0/18:2(9Z,12Z)/18:1(9Z)/18:1(11Z)) (SMP0077474); Cardiolipin Biosynthesis CL(16:0/18:2(9Z,12Z)/18:1(9Z)/18:1(9Z)) (SMP0077475); Cardiolipin Biosynthesis CL(16:0/18:2(9Z,12Z)/18:1(9Z)/18:2(9Z,12Z)) (SMP0077476); Cardiolipin Biosynthesis CL(16:0/18:2(9Z,12Z)/18:2(9Z,12Z)/16:0) (SMP0077477); Cardiolipin Biosynthesis CL(16:0/18:2(9Z,12Z)/18:2(9Z,12Z)/16:1(9Z)) (SMP0077478); Cardiolipin Biosynthesis CL(16:0/18:2(9Z,12Z)/18:2(9Z,12Z)/18:0) (SMP0077479); Cardiolipin Biosynthesis CL(16:0/18:2(9Z,12Z)/18:2(9Z,12Z)/18:1(11Z)) (SMP0077480); Cardiolipin Biosynthesis CL(16:0/18:2(9Z,12Z)/18:2(9Z,12Z)/18:1(9Z)) (SMP0077481); Cardiolipin Biosynthesis CL(16:0/18:2(9Z,12Z)/18:2(9Z,12Z)/18:2(9Z,12Z)) (SMP0077482); Cardiolipin Biosynthesis CL(16:0/18:2(9Z,12Z)/18:2(9Z,12Z)/20:4(5Z,8Z,11Z,14Z)) (SMP0077483); Cardiolipin Biosynthesis CL(16:0/18:2(9Z,12Z)/18:2(9Z,12Z)/22:5(4Z,7Z,10Z,13Z,16Z)) (SMP0077484); Cardiolipin Biosynthesis CL(16:0/18:2(9Z,12Z)/18:2(9Z,12Z)/22:5(7Z,10Z,13Z,16Z,19Z)) (SMP0077485); Cardiolipin Biosynthesis CL(16:0/18:2(9Z,12Z)/18:2(9Z,12Z)/22:6(4Z,7Z,10Z,13Z,16Z,19Z)) (SMP0077486); Cardiolipin Biosynthesis CL(16:0/18:2(9Z,12Z)/20:4(5Z,8Z,11Z,14Z)/16:0) (SMP0077487); Cardiolipin Biosynthesis CL(16:0/18:2(9Z,12Z)/20:4(5Z,8Z,11Z,14Z)/18:2(9Z,12Z)) (SMP0077488); Cardiolipin Biosynthesis CL(16:0/18:2(9Z,12Z)/20:4(5Z,8Z,11Z,14Z)/20:4(5Z,8Z,11Z,14Z)) (SMP0077489); Cardiolipin Biosynthesis CL(16:0/18:2(9Z,12Z)/22:5(4Z,7Z,10Z,13Z,16Z)/16:0) (SMP0077490); Cardiolipin Biosynthesis CL(16:0/18:2(9Z,12Z)/22:5(4Z,7Z,10Z,13Z,16Z)/18:2(9Z,12Z)) (SMP0077491); Cardiolipin Biosynthesis CL(16:0/18:2(9Z,12Z)/22:5(4Z,7Z,10Z,13Z,16Z)/22:5(4Z,7Z,10Z,13Z,16Z)) (SMP0077492); Cardiolipin Biosynthesis CL(16:0/18:2(9Z,12Z)/22:5(4Z,7Z,10Z,13Z,16Z)/22:5(7Z,10Z,13Z,16Z,19Z)) (SMP0077493); Cardiolipin Biosynthesis CL(16:0/18:2(9Z,12Z)/22:5(7Z,10Z,13Z,16Z,19Z)/16:0) (SMP0077494); Cardiolipin Biosynthesis CL(16:0/18:2(9Z,12Z)/22:5(7Z,10Z,13Z,16Z,19Z)/18:2(9Z,12Z)) (SMP0077495); Cardiolipin Biosynthesis CL(16:0/18:2(9Z,12Z)/22:5(7Z,10Z,13Z,16Z,19Z)/22:5(4Z,7Z,10Z,13Z,16Z)) (SMP0077496); Cardiolipin Biosynthesis CL(16:0/18:2(9Z,12Z)/22:5(7Z,10Z,13Z,16Z,19Z)/22:5(7Z,10Z,13Z,16Z,19Z)) (SMP0077497); Cardiolipin Biosynthesis CL(16:0/18:2(9Z,12Z)/22:6(4Z,7Z,10Z,13Z,16Z,19Z)/16:0) (SMP0077498); Cardiolipin Biosynthesis CL(16:0/18:2(9Z,12Z)/22:6(4Z,7Z,10Z,13Z,16Z,19Z)/18:2(9Z,12Z)) (SMP0077499); Cardiolipin Biosynthesis CL(16:0/18:2(9Z,12Z)/22:6(4Z,7Z,10Z,13Z,16Z,19Z)/22:6(4Z,7Z,10Z,13Z,16Z,19Z)) (SMP0077500); Cardiolipin Biosynthesis CL(16:0/20:4(5Z,8Z,11Z,14Z)/16:0/20:4(5Z,8Z,11Z,14Z)) (SMP0077501); Cardiolipin Biosynthesis CL(16:0/20:4(5Z,8Z,11Z,14Z)/16:0/22:5(4Z,7Z,10Z,13Z,16Z)) (SMP0077502); Cardiolipin Biosynthesis CL(16:0/20:4(5Z,8Z,11Z,14Z)/16:0/22:5(7Z,10Z,13Z,16Z,19Z)) (SMP0077503); Cardiolipin Biosynthesis CL(16:0/20:4(5Z,8Z,11Z,14Z)/16:0/22:6(4Z,7Z,10Z,13Z,16Z,19Z)) (SMP0077504); Cardiolipin Biosynthesis CL(16:0/20:4(5Z,8Z,11Z,14Z)/16:1(9Z)/16:0) (SMP0077505); Cardiolipin Biosynthesis CL(16:0/20:4(5Z,8Z,11Z,14Z)/16:1(9Z)/16:1(9Z)) (SMP0077506); Cardiolipin Biosynthesis CL(16:0/20:4(5Z,8Z,11Z,14Z)/16:1(9Z)/20:4(5Z,8Z,11Z,14Z)) (SMP0077507); Cardiolipin Biosynthesis CL(16:0/20:4(5Z,8Z,11Z,14Z)/18:0/16:0) (SMP0077508); Cardiolipin Biosynthesis CL(16:0/20:4(5Z,8Z,11Z,14Z)/18:0/18:0) (SMP0077509); Cardiolipin Biosynthesis CL(16:0/20:4(5Z,8Z,11Z,14Z)/18:0/20:4(5Z,8Z,11Z,14Z)) (SMP0077510); Cardiolipin Biosynthesis CL(16:0/20:4(5Z,8Z,11Z,14Z)/18:1(11Z)/16:0) (SMP0077511); Cardiolipin Biosynthesis CL(16:0/20:4(5Z,8Z,11Z,14Z)/18:1(11Z)/18:1(11Z)) (SMP0077512); Cardiolipin Biosynthesis CL(16:0/20:4(5Z,8Z,11Z,14Z)/18:1(11Z)/18:1(9Z)) (SMP0077513); Cardiolipin Biosynthesis CL(16:0/20:4(5Z,8Z,11Z,14Z)/18:1(11Z)/20:4(5Z,8Z,11Z,14Z)) (SMP0077514); Cardiolipin Biosynthesis CL(16:0/20:4(5Z,8Z,11Z,14Z)/18:1(9Z)/16:0) (SMP0077515); Cardiolipin Biosynthesis CL(16:0/20:4(5Z,8Z,11Z,14Z)/18:1(9Z)/18:1(11Z)) (SMP0077516); Cardiolipin Biosynthesis CL(16:0/20:4(5Z,8Z,11Z,14Z)/18:1(9Z)/18:1(9Z)) (SMP0077517); Cardiolipin Biosynthesis CL(16:0/20:4(5Z,8Z,11Z,14Z)/18:1(9Z)/20:4(5Z,8Z,11Z,14Z)) (SMP0077518); Cardiolipin Biosynthesis CL(16:0/20:4(5Z,8Z,11Z,14Z)/18:2(9Z,12Z)/16:0) (SMP0077519); Cardiolipin Biosynthesis CL(16:0/20:4(5Z,8Z,11Z,14Z)/18:2(9Z,12Z)/18:2(9Z,12Z)) (SMP0077520); Cardiolipin Biosynthesis CL(16:0/20:4(5Z,8Z,11Z,14Z)/18:2(9Z,12Z)/20:4(5Z,8Z,11Z,14Z)) (SMP0077521); Cardiolipin Biosynthesis CL(16:0/20:4(5Z,8Z,11Z,14Z)/20:4(5Z,8Z,11Z,14Z)/16:0) (SMP0077522); Cardiolipin Biosynthesis CL(16:0/20:4(5Z,8Z,11Z,14Z)/20:4(5Z,8Z,11Z,14Z)/16:1(9Z)) (SMP0077523); Cardiolipin Biosynthesis CL(16:0/20:4(5Z,8Z,11Z,14Z)/20:4(5Z,8Z,11Z,14Z)/18:0) (SMP0077524); Cardiolipin Biosynthesis CL(16:0/20:4(5Z,8Z,11Z,14Z)/20:4(5Z,8Z,11Z,14Z)/18:1(11Z)) (SMP0077525); Cardiolipin Biosynthesis CL(16:0/20:4(5Z,8Z,11Z,14Z)/20:4(5Z,8Z,11Z,14Z)/18:1(9Z)) (SMP0077526); Cardiolipin Biosynthesis CL(16:0/20:4(5Z,8Z,11Z,14Z)/20:4(5Z,8Z,11Z,14Z)/18:2(9Z,12Z)) (SMP0077527); Cardiolipin Biosynthesis CL(16:0/20:4(5Z,8Z,11Z,14Z)/20:4(5Z,8Z,11Z,14Z)/20:4(5Z,8Z,11Z,14Z)) (SMP0077528); Cardiolipin Biosynthesis CL(16:0/20:4(5Z,8Z,11Z,14Z)/20:4(5Z,8Z,11Z,14Z)/22:5(4Z,7Z,10Z,13Z,16Z)) (SMP0077529); Cardiolipin Biosynthesis CL(16:0/20:4(5Z,8Z,11Z,14Z)/20:4(5Z,8Z,11Z,14Z)/22:5(7Z,10Z,13Z,16Z,19Z)) (SMP0077530); Cardiolipin Biosynthesis CL(16:0/20:4(5Z,8Z,11Z,14Z)/20:4(5Z,8Z,11Z,14Z)/22:6(4Z,7Z,10Z,13Z,16Z,19Z)) (SMP0077531); Cardiolipin Biosynthesis CL(16:0/20:4(5Z,8Z,11Z,14Z)/22:5(4Z,7Z,10Z,13Z,16Z)/16:0) (SMP0077532); Cardiolipin Biosynthesis CL(16:0/20:4(5Z,8Z,11Z,14Z)/22:5(4Z,7Z,10Z,13Z,16Z)/20:4(5Z,8Z,11Z,14Z)) (SMP0077533); Cardiolipin Biosynthesis CL(16:0/20:4(5Z,8Z,11Z,14Z)/22:5(4Z,7Z,10Z,13Z,16Z)/22:5(4Z,7Z,10Z,13Z,16Z)) (SMP0077534); Cardiolipin Biosynthesis CL(16:0/20:4(5Z,8Z,11Z,14Z)/22:5(4Z,7Z,10Z,13Z,16Z)/22:5(7Z,10Z,13Z,16Z,19Z)) (SMP0077535); Cardiolipin Biosynthesis CL(16:0/20:4(5Z,8Z,11Z,14Z)/22:5(7Z,10Z,13Z,16Z,19Z)/16:0) (SMP0077536); Cardiolipin Biosynthesis CL(16:0/20:4(5Z,8Z,11Z,14Z)/22:5(7Z,10Z,13Z,16Z,19Z)/20:4(5Z,8Z,11Z,14Z)) (SMP0077537); Cardiolipin Biosynthesis CL(16:0/20:4(5Z,8Z,11Z,14Z)/22:5(7Z,10Z,13Z,16Z,19Z)/22:5(4Z,7Z,10Z,13Z,16Z)) (SMP0077538); Cardiolipin Biosynthesis CL(16:0/20:4(5Z,8Z,11Z,14Z)/22:5(7Z,10Z,13Z,16Z,19Z)/22:5(7Z,10Z,13Z,16Z,19Z)) (SMP0077539); Cardiolipin Biosynthesis CL(16:0/20:4(5Z,8Z,11Z,14Z)/22:6(4Z,7Z,10Z,13Z,16Z,19Z)/16:0) (SMP0077540); Cardiolipin Biosynthesis CL(16:0/20:4(5Z,8Z,11Z,14Z)/22:6(4Z,7Z,10Z,13Z,16Z,19Z)/20:4(5Z,8Z,11Z,14Z)) (SMP0077541); Cardiolipin Biosynthesis CL(16:0/20:4(5Z,8Z,11Z,14Z)/22:6(4Z,7Z,10Z,13Z,16Z,19Z)/22:6(4Z,7Z,10Z,13Z,16Z,19Z)) (SMP0077542); Cardiolipin Biosynthesis CL(16:0/22:5(4Z,7Z,10Z,13Z,16Z)/16:0/22:5(4Z,7Z,10Z,13Z,16Z)) (SMP0077543); Cardiolipin Biosynthesis CL(16:0/22:5(4Z,7Z,10Z,13Z,16Z)/16:0/22:5(7Z,10Z,13Z,16Z,19Z)) (SMP0077544); Cardiolipin Biosynthesis CL(16:0/22:5(4Z,7Z,10Z,13Z,16Z)/16:0/22:6(4Z,7Z,10Z,13Z,16Z,19Z)) (SMP0077545); Cardiolipin Biosynthesis CL(16:0/22:5(4Z,7Z,10Z,13Z,16Z)/16:1(9Z)/16:0) (SMP0077546); Cardiolipin Biosynthesis CL(16:0/22:5(4Z,7Z,10Z,13Z,16Z)/16:1(9Z)/16:1(9Z)) (SMP0077547); Cardiolipin Biosynthesis CL(16:0/22:5(4Z,7Z,10Z,13Z,16Z)/16:1(9Z)/22:5(4Z,7Z,10Z,13Z,16Z)) (SMP0077548); Cardiolipin Biosynthesis CL(16:0/22:5(4Z,7Z,10Z,13Z,16Z)/16:1(9Z)/22:5(7Z,10Z,13Z,16Z,19Z)) (SMP0077549); Cardiolipin Biosynthesis CL(16:0/22:5(4Z,7Z,10Z,13Z,16Z)/18:0/16:0) (SMP0077550); Cardiolipin Biosynthesis CL(16:0/22:5(4Z,7Z,10Z,13Z,16Z)/18:0/18:0) (SMP0077551); Cardiolipin Biosynthesis CL(16:0/22:5(4Z,7Z,10Z,13Z,16Z)/18:0/22:5(4Z,7Z,10Z,13Z,16Z)) (SMP0077552); Cardiolipin Biosynthesis CL(16:0/22:5(4Z,7Z,10Z,13Z,16Z)/18:0/22:5(7Z,10Z,13Z,16Z,19Z)) (SMP0077553); Cardiolipin Biosynthesis CL(16:0/22:5(4Z,7Z,10Z,13Z,16Z)/18:1(11Z)/16:0) (SMP0077554); Cardiolipin Biosynthesis CL(16:0/22:5(4Z,7Z,10Z,13Z,16Z)/18:1(11Z)/18:1(11Z)) (SMP0077555); Cardiolipin Biosynthesis CL(16:0/22:5(4Z,7Z,10Z,13Z,16Z)/18:1(11Z)/18:1(9Z)) (SMP0077556); Cardiolipin Biosynthesis CL(16:0/22:5(4Z,7Z,10Z,13Z,16Z)/18:1(11Z)/22:5(4Z,7Z,10Z,13Z,16Z)) (SMP0077557); Cardiolipin Biosynthesis CL(16:0/22:5(4Z,7Z,10Z,13Z,16Z)/18:1(11Z)/22:5(7Z,10Z,13Z,16Z,19Z)) (SMP0077558); Cardiolipin Biosynthesis CL(16:0/22:5(4Z,7Z,10Z,13Z,16Z)/18:1(9Z)/16:0) (SMP0077559); Cardiolipin Biosynthesis CL(16:0/22:5(4Z,7Z,10Z,13Z,16Z)/18:1(9Z)/18:1(11Z)) (SMP0077560); Cardiolipin Biosynthesis CL(16:0/22:5(4Z,7Z,10Z,13Z,16Z)/18:1(9Z)/18:1(9Z)) (SMP0077561); Cardiolipin Biosynthesis CL(16:0/22:5(4Z,7Z,10Z,13Z,16Z)/18:1(9Z)/22:5(4Z,7Z,10Z,13Z,16Z)) (SMP0077562); Cardiolipin Biosynthesis CL(16:0/22:5(4Z,7Z,10Z,13Z,16Z)/18:1(9Z)/22:5(7Z,10Z,13Z,16Z,19Z)) (SMP0077563); Cardiolipin Biosynthesis CL(16:0/22:5(4Z,7Z,10Z,13Z,16Z)/18:2(9Z,12Z)/16:0) (SMP0077564); Cardiolipin Biosynthesis CL(16:0/22:5(4Z,7Z,10Z,13Z,16Z)/18:2(9Z,12Z)/18:2(9Z,12Z)) (SMP0077565); Cardiolipin Biosynthesis CL(16:0/22:5(4Z,7Z,10Z,13Z,16Z)/18:2(9Z,12Z)/22:5(4Z,7Z,10Z,13Z,16Z)) (SMP0077566); Cardiolipin Biosynthesis CL(16:0/22:5(4Z,7Z,10Z,13Z,16Z)/18:2(9Z,12Z)/22:5(7Z,10Z,13Z,16Z,19Z)) (SMP0077567); Cardiolipin Biosynthesis CL(16:0/22:5(4Z,7Z,10Z,13Z,16Z)/20:4(5Z,8Z,11Z,14Z)/16:0) (SMP0077568); Cardiolipin Biosynthesis CL(16:0/22:5(4Z,7Z,10Z,13Z,16Z)/20:4(5Z,8Z,11Z,14Z)/20:4(5Z,8Z,11Z,14Z)) (SMP0077569); Cardiolipin Biosynthesis CL(16:0/22:5(4Z,7Z,10Z,13Z,16Z)/20:4(5Z,8Z,11Z,14Z)/22:5(4Z,7Z,10Z,13Z,16Z)) (SMP0077570); Cardiolipin Biosynthesis CL(16:0/22:5(4Z,7Z,10Z,13Z,16Z)/20:4(5Z,8Z,11Z,14Z)/22:5(7Z,10Z,13Z,16Z,19Z)) (SMP0077571); Cardiolipin Biosynthesis CL(16:0/22:5(4Z,7Z,10Z,13Z,16Z)/22:5(4Z,7Z,10Z,13Z,16Z)/16:0) (SMP0077572); Cardiolipin Biosynthesis CL(16:0/22:5(4Z,7Z,10Z,13Z,16Z)/22:5(4Z,7Z,10Z,13Z,16Z)/16:1(9Z)) (SMP0077573); Cardiolipin Biosynthesis CL(16:0/22:5(4Z,7Z,10Z,13Z,16Z)/22:5(4Z,7Z,10Z,13Z,16Z)/18:0) (SMP0077574); Cardiolipin Biosynthesis CL(16:0/22:5(4Z,7Z,10Z,13Z,16Z)/22:5(4Z,7Z,10Z,13Z,16Z)/18:1(11Z)) (SMP0077575); Cardiolipin Biosynthesis CL(16:0/22:5(4Z,7Z,10Z,13Z,16Z)/22:5(4Z,7Z,10Z,13Z,16Z)/18:1(9Z)) (SMP0077576); Cardiolipin Biosynthesis CL(16:0/22:5(4Z,7Z,10Z,13Z,16Z)/22:5(4Z,7Z,10Z,13Z,16Z)/18:2(9Z,12Z)) (SMP0077577); Cardiolipin Biosynthesis CL(16:0/22:5(4Z,7Z,10Z,13Z,16Z)/22:5(4Z,7Z,10Z,13Z,16Z)/20:4(5Z,8Z,11Z,14Z)) (SMP0077578); Cardiolipin Biosynthesis CL(16:0/22:5(4Z,7Z,10Z,13Z,16Z)/22:5(4Z,7Z,10Z,13Z,16Z)/22:5(4Z,7Z,10Z,13Z,16Z)) (SMP0077579); Cardiolipin Biosynthesis CL(16:0/22:5(4Z,7Z,10Z,13Z,16Z)/22:5(4Z,7Z,10Z,13Z,16Z)/22:5(7Z,10Z,13Z,16Z,19Z)) (SMP0077580); Cardiolipin Biosynthesis CL(16:0/22:5(4Z,7Z,10Z,13Z,16Z)/22:5(4Z,7Z,10Z,13Z,16Z)/22:6(4Z,7Z,10Z,13Z,16Z,19Z)) (SMP0077581); Cardiolipin Biosynthesis CL(16:0/22:5(4Z,7Z,10Z,13Z,16Z)/22:5(7Z,10Z,13Z,16Z,19Z)/16:0) (SMP0077582); Cardiolipin Biosynthesis CL(16:0/22:5(4Z,7Z,10Z,13Z,16Z)/22:5(7Z,10Z,13Z,16Z,19Z)/16:1(9Z)) (SMP0077583); Cardiolipin Biosynthesis CL(16:0/22:5(4Z,7Z,10Z,13Z,16Z)/22:5(7Z,10Z,13Z,16Z,19Z)/18:0) (SMP0077584); Cardiolipin Biosynthesis CL(16:0/22:5(4Z,7Z,10Z,13Z,16Z)/22:5(7Z,10Z,13Z,16Z,19Z)/18:1(11Z)) (SMP0077585); Cardiolipin Biosynthesis CL(16:0/22:5(4Z,7Z,10Z,13Z,16Z)/22:5(7Z,10Z,13Z,16Z,19Z)/18:1(9Z)) (SMP0077586); Cardiolipin Biosynthesis CL(16:0/22:5(4Z,7Z,10Z,13Z,16Z)/22:5(7Z,10Z,13Z,16Z,19Z)/18:2(9Z,12Z)) (SMP0077587); Cardiolipin Biosynthesis CL(16:0/22:5(4Z,7Z,10Z,13Z,16Z)/22:5(7Z,10Z,13Z,16Z,19Z)/20:4(5Z,8Z,11Z,14Z)) (SMP0077588); Cardiolipin Biosynthesis CL(16:0/22:5(4Z,7Z,10Z,13Z,16Z)/22:5(7Z,10Z,13Z,16Z,19Z)/22:5(4Z,7Z,10Z,13Z,16Z)) (SMP0077589); Cardiolipin Biosynthesis CL(16:0/22:5(4Z,7Z,10Z,13Z,16Z)/22:5(7Z,10Z,13Z,16Z,19Z)/22:5(7Z,10Z,13Z,16Z,19Z)) (SMP0077590); Cardiolipin Biosynthesis CL(16:0/22:5(4Z,7Z,10Z,13Z,16Z)/22:5(7Z,10Z,13Z,16Z,19Z)/22:6(4Z,7Z,10Z,13Z,16Z,19Z)) (SMP0077592); Cardiolipin Biosynthesis CL(16:0/22:5(4Z,7Z,10Z,13Z,16Z)/22:6(4Z,7Z,10Z,13Z,16Z,19Z)/16:0) (SMP0077593); Cardiolipin Biosynthesis CL(16:0/22:5(4Z,7Z,10Z,13Z,16Z)/22:6(4Z,7Z,10Z,13Z,16Z,19Z)/22:5(4Z,7Z,10Z,13Z,16Z)) (SMP0077594); Cardiolipin Biosynthesis CL(16:0/22:5(4Z,7Z,10Z,13Z,16Z)/22:6(4Z,7Z,10Z,13Z,16Z,19Z)/22:5(7Z,10Z,13Z,16Z,19Z)) (SMP0077595); Cardiolipin Biosynthesis CL(16:0/22:5(4Z,7Z,10Z,13Z,16Z)/22:6(4Z,7Z,10Z,13Z,16Z,19Z)/22:6(4Z,7Z,10Z,13Z,16Z,19Z)) (SMP0077596); Cardiolipin Biosynthesis CL(16:0/22:5(7Z,10Z,13Z,16Z,19Z)/16:0/22:5(7Z,10Z,13Z,16Z,19Z)) (SMP0077597); Cardiolipin Biosynthesis CL(16:0/22:5(7Z,10Z,13Z,16Z,19Z)/16:0/22:6(4Z,7Z,10Z,13Z,16Z,19Z)) (SMP0077598); Cardiolipin Biosynthesis CL(16:0/22:5(7Z,10Z,13Z,16Z,19Z)/16:1(9Z)/16:0) (SMP0077599); Cardiolipin Biosynthesis CL(16:0/22:5(7Z,10Z,13Z,16Z,19Z)/16:1(9Z)/16:1(9Z)) (SMP0077600); Cardiolipin Biosynthesis CL(16:0/22:5(7Z,10Z,13Z,16Z,19Z)/16:1(9Z)/22:5(4Z,7Z,10Z,13Z,16Z)) (SMP0077601); Cardiolipin Biosynthesis CL(16:0/22:5(7Z,10Z,13Z,16Z,19Z)/16:1(9Z)/22:5(7Z,10Z,13Z,16Z,19Z)) (SMP0077602); Cardiolipin Biosynthesis CL(16:0/22:5(7Z,10Z,13Z,16Z,19Z)/18:0/16:0) (SMP0077603); Cardiolipin Biosynthesis CL(16:0/22:5(7Z,10Z,13Z,16Z,19Z)/18:0/18:0) (SMP0077604); Cardiolipin Biosynthesis CL(16:0/22:5(7Z,10Z,13Z,16Z,19Z)/18:0/22:5(4Z,7Z,10Z,13Z,16Z)) (SMP0077605); Cardiolipin Biosynthesis CL(16:0/22:5(7Z,10Z,13Z,16Z,19Z)/18:0/22:5(7Z,10Z,13Z,16Z,19Z)) (SMP0077606); Cardiolipin Biosynthesis CL(16:0/22:5(7Z,10Z,13Z,16Z,19Z)/18:1(11Z)/16:0) (SMP0077607); Cardiolipin Biosynthesis CL(16:0/22:5(7Z,10Z,13Z,16Z,19Z)/18:1(11Z)/18:1(11Z)) (SMP0077608); Cardiolipin Biosynthesis CL(16:0/22:5(7Z,10Z,13Z,16Z,19Z)/18:1(11Z)/18:1(9Z)) (SMP0077609); Cardiolipin Biosynthesis CL(16:0/22:5(7Z,10Z,13Z,16Z,19Z)/18:1(11Z)/22:5(4Z,7Z,10Z,13Z,16Z)) (SMP0077610); Cardiolipin Biosynthesis CL(16:0/22:5(7Z,10Z,13Z,16Z,19Z)/18:1(11Z)/22:5(7Z,10Z,13Z,16Z,19Z)) (SMP0077611); Cardiolipin Biosynthesis CL(16:0/22:5(7Z,10Z,13Z,16Z,19Z)/18:1(9Z)/16:0) (SMP0077612); Cardiolipin Biosynthesis CL(16:0/22:5(7Z,10Z,13Z,16Z,19Z)/18:1(9Z)/18:1(11Z)) (SMP0077613); Cardiolipin Biosynthesis CL(16:0/22:5(7Z,10Z,13Z,16Z,19Z)/18:1(9Z)/18:1(9Z)) (SMP0077614); Cardiolipin Biosynthesis CL(16:0/22:5(7Z,10Z,13Z,16Z,19Z)/18:1(9Z)/22:5(4Z,7Z,10Z,13Z,16Z)) (SMP0077615); Cardiolipin Biosynthesis CL(16:0/22:5(7Z,10Z,13Z,16Z,19Z)/18:1(9Z)/22:5(7Z,10Z,13Z,16Z,19Z)) (SMP0077616); Cardiolipin Biosynthesis CL(16:0/22:5(7Z,10Z,13Z,16Z,19Z)/18:2(9Z,12Z)/16:0) (SMP0077617); Cardiolipin Biosynthesis CL(16:0/22:5(7Z,10Z,13Z,16Z,19Z)/18:2(9Z,12Z)/18:2(9Z,12Z)) (SMP0077618); Cardiolipin Biosynthesis CL(16:0/22:5(7Z,10Z,13Z,16Z,19Z)/18:2(9Z,12Z)/22:5(4Z,7Z,10Z,13Z,16Z)) (SMP0077619); Cardiolipin Biosynthesis CL(16:0/22:5(7Z,10Z,13Z,16Z,19Z)/18:2(9Z,12Z)/22:5(7Z,10Z,13Z,16Z,19Z)) (SMP0077620); Cardiolipin Biosynthesis CL(16:0/22:5(7Z,10Z,13Z,16Z,19Z)/20:4(5Z,8Z,11Z,14Z)/16:0) (SMP0077621); Cardiolipin Biosynthesis CL(16:0/22:5(7Z,10Z,13Z,16Z,19Z)/20:4(5Z,8Z,11Z,14Z)/20:4(5Z,8Z,11Z,14Z)) (SMP0077622); Cardiolipin Biosynthesis CL(16:0/22:5(7Z,10Z,13Z,16Z,19Z)/20:4(5Z,8Z,11Z,14Z)/22:5(4Z,7Z,10Z,13Z,16Z)) (SMP0077623); Cardiolipin Biosynthesis CL(16:0/22:5(7Z,10Z,13Z,16Z,19Z)/20:4(5Z,8Z,11Z,14Z)/22:5(7Z,10Z,13Z,16Z,19Z)) (SMP0077624); Cardiolipin Biosynthesis CL(16:0/22:5(7Z,10Z,13Z,16Z,19Z)/22:5(4Z,7Z,10Z,13Z,16Z)/16:0) (SMP0077625); Cardiolipin Biosynthesis CL(16:0/22:5(7Z,10Z,13Z,16Z,19Z)/22:5(4Z,7Z,10Z,13Z,16Z)/16:1(9Z)) (SMP0077626); Cardiolipin Biosynthesis CL(16:0/22:5(7Z,10Z,13Z,16Z,19Z)/22:5(4Z,7Z,10Z,13Z,16Z)/18:0) (SMP0077627); Cardiolipin Biosynthesis CL(16:0/22:5(7Z,10Z,13Z,16Z,19Z)/22:5(4Z,7Z,10Z,13Z,16Z)/18:1(11Z)) (SMP0077628); Cardiolipin Biosynthesis CL(16:0/22:5(7Z,10Z,13Z,16Z,19Z)/22:5(4Z,7Z,10Z,13Z,16Z)/18:1(9Z)) (SMP0077629); Cardiolipin Biosynthesis CL(16:0/22:5(7Z,10Z,13Z,16Z,19Z)/22:5(4Z,7Z,10Z,13Z,16Z)/18:2(9Z,12Z)) (SMP0077630); Cardiolipin Biosynthesis CL(16:0/22:5(7Z,10Z,13Z,16Z,19Z)/22:5(4Z,7Z,10Z,13Z,16Z)/20:4(5Z,8Z,11Z,14Z)) (SMP0077631); Cardiolipin Biosynthesis CL(16:0/22:5(7Z,10Z,13Z,16Z,19Z)/22:5(4Z,7Z,10Z,13Z,16Z)/22:5(4Z,7Z,10Z,13Z,16Z)) (SMP0077632); Cardiolipin Biosynthesis CL(16:0/22:5(7Z,10Z,13Z,16Z,19Z)/22:5(4Z,7Z,10Z,13Z,16Z)/22:5(7Z,10Z,13Z,16Z,19Z)) (SMP0077633); Cardiolipin Biosynthesis CL(16:0/22:5(7Z,10Z,13Z,16Z,19Z)/22:5(4Z,7Z,10Z,13Z,16Z)/22:6(4Z,7Z,10Z,13Z,16Z,19Z)) (SMP0077634); Cardiolipin Biosynthesis CL(16:0/22:5(7Z,10Z,13Z,16Z,19Z)/22:5(7Z,10Z,13Z,16Z,19Z)/16:0) (SMP0077635); Cardiolipin Biosynthesis CL(16:0/22:5(7Z,10Z,13Z,16Z,19Z)/22:5(7Z,10Z,13Z,16Z,19Z)/16:1(9Z)) (SMP0077636); Cardiolipin Biosynthesis CL(16:0/22:5(7Z,10Z,13Z,16Z,19Z)/22:5(7Z,10Z,13Z,16Z,19Z)/18:0) (SMP0077637); Cardiolipin Biosynthesis CL(16:0/22:5(7Z,10Z,13Z,16Z,19Z)/22:5(7Z,10Z,13Z,16Z,19Z)/18:1(11Z)) (SMP0077638); Cardiolipin Biosynthesis CL(16:0/22:5(7Z,10Z,13Z,16Z,19Z)/22:5(7Z,10Z,13Z,16Z,19Z)/18:1(9Z)) (SMP0077639); Cardiolipin Biosynthesis CL(16:0/22:5(7Z,10Z,13Z,16Z,19Z)/22:5(7Z,10Z,13Z,16Z,19Z)/18:2(9Z,12Z)) (SMP0077640); Cardiolipin Biosynthesis CL(16:0/22:5(7Z,10Z,13Z,16Z,19Z)/22:5(7Z,10Z,13Z,16Z,19Z)/20:4(5Z,8Z,11Z,14Z)) (SMP0077641); Cardiolipin Biosynthesis CL(16:0/22:5(7Z,10Z,13Z,16Z,19Z)/22:5(7Z,10Z,13Z,16Z,19Z)/22:5(4Z,7Z,10Z,13Z,16Z)) (SMP0077642); Cardiolipin Biosynthesis CL(16:0/22:5(7Z,10Z,13Z,16Z,19Z)/22:5(7Z,10Z,13Z,16Z,19Z)/22:5(7Z,10Z,13Z,16Z,19Z)) (SMP0077643); Cardiolipin Biosynthesis CL(16:0/22:5(7Z,10Z,13Z,16Z,19Z)/22:5(7Z,10Z,13Z,16Z,19Z)/22:6(4Z,7Z,10Z,13Z,16Z,19Z)) (SMP0077644); Cardiolipin Biosynthesis CL(16:0/22:5(7Z,10Z,13Z,16Z,19Z)/22:6(4Z,7Z,10Z,13Z,16Z,19Z)/16:0) (SMP0077645); Cardiolipin Biosynthesis CL(16:0/22:5(7Z,10Z,13Z,16Z,19Z)/22:6(4Z,7Z,10Z,13Z,16Z,19Z)/22:5(4Z,7Z,10Z,13Z,16Z)) (SMP0077646); Cardiolipin Biosynthesis CL(16:0/22:5(7Z,10Z,13Z,16Z,19Z)/22:6(4Z,7Z,10Z,13Z,16Z,19Z)/22:5(7Z,10Z,13Z,16Z,19Z)) (SMP0077647); Cardiolipin Biosynthesis CL(16:0/22:5(7Z,10Z,13Z,16Z,19Z)/22:6(4Z,7Z,10Z,13Z,16Z,19Z)/22:6(4Z,7Z,10Z,13Z,16Z,19Z)) (SMP0077648); Cardiolipin Biosynthesis CL(16:0/22:6(4Z,7Z,10Z,13Z,16Z,19Z)/16:0/22:6(4Z,7Z,10Z,13Z,16Z,19Z)) (SMP0077649); Cardiolipin Biosynthesis CL(16:0/22:6(4Z,7Z,10Z,13Z,16Z,19Z)/16:1(9Z)/16:0) (SMP0077650); Cardiolipin Biosynthesis CL(16:0/22:6(4Z,7Z,10Z,13Z,16Z,19Z)/16:1(9Z)/16:1(9Z)) (SMP0077651); Cardiolipin Biosynthesis CL(16:0/22:6(4Z,7Z,10Z,13Z,16Z,19Z)/16:1(9Z)/22:6(4Z,7Z,10Z,13Z,16Z,19Z)) (SMP0077652); Cardiolipin Biosynthesis CL(16:0/22:6(4Z,7Z,10Z,13Z,16Z,19Z)/18:0/16:0) (SMP0077653); Cardiolipin Biosynthesis CL(16:0/22:6(4Z,7Z,10Z,13Z,16Z,19Z)/18:0/18:0) (SMP0077654); Cardiolipin Biosynthesis CL(16:0/22:6(4Z,7Z,10Z,13Z,16Z,19Z)/18:0/22:6(4Z,7Z,10Z,13Z,16Z,19Z)) (SMP0077655); Cardiolipin Biosynthesis CL(16:0/22:6(4Z,7Z,10Z,13Z,16Z,19Z)/18:1(11Z)/16:0) (SMP0077656); Cardiolipin Biosynthesis CL(16:0/22:6(4Z,7Z,10Z,13Z,16Z,19Z)/18:1(11Z)/18:1(11Z)) (SMP0077657); Cardiolipin Biosynthesis CL(16:0/22:6(4Z,7Z,10Z,13Z,16Z,19Z)/18:1(11Z)/18:1(9Z)) (SMP0077658); Cardiolipin Biosynthesis CL(16:0/22:6(4Z,7Z,10Z,13Z,16Z,19Z)/18:1(11Z)/22:6(4Z,7Z,10Z,13Z,16Z,19Z)) (SMP0077659); Cardiolipin Biosynthesis CL(16:0/22:6(4Z,7Z,10Z,13Z,16Z,19Z)/18:1(9Z)/16:0) (SMP0077660); Cardiolipin Biosynthesis CL(16:0/22:6(4Z,7Z,10Z,13Z,16Z,19Z)/18:1(9Z)/18:1(11Z)) (SMP0077661); Cardiolipin Biosynthesis CL(16:0/22:6(4Z,7Z,10Z,13Z,16Z,19Z)/18:1(9Z)/18:1(9Z)) (SMP0077662); Cardiolipin Biosynthesis CL(16:0/22:6(4Z,7Z,10Z,13Z,16Z,19Z)/18:1(9Z)/22:6(4Z,7Z,10Z,13Z,16Z,19Z)) (SMP0077663); Cardiolipin Biosynthesis CL(16:0/22:6(4Z,7Z,10Z,13Z,16Z,19Z)/18:2(9Z,12Z)/16:0) (SMP0077664); Cardiolipin Biosynthesis CL(16:0/22:6(4Z,7Z,10Z,13Z,16Z,19Z)/18:2(9Z,12Z)/18:2(9Z,12Z)) (SMP0077665); Cardiolipin Biosynthesis CL(16:0/22:6(4Z,7Z,10Z,13Z,16Z,19Z)/18:2(9Z,12Z)/22:6(4Z,7Z,10Z,13Z,16Z,19Z)) (SMP0077666); Cardiolipin Biosynthesis CL(16:0/22:6(4Z,7Z,10Z,13Z,16Z,19Z)/20:4(5Z,8Z,11Z,14Z)/16:0) (SMP0077667); Cardiolipin Biosynthesis CL(16:0/22:6(4Z,7Z,10Z,13Z,16Z,19Z)/20:4(5Z,8Z,11Z,14Z)/20:4(5Z,8Z,11Z,14Z)) (SMP0077668); Cardiolipin Biosynthesis CL(16:0/22:6(4Z,7Z,10Z,13Z,16Z,19Z)/20:4(5Z,8Z,11Z,14Z)/22:6(4Z,7Z,10Z,13Z,16Z,19Z)) (SMP0077669); Cardiolipin Biosynthesis CL(16:0/22:6(4Z,7Z,10Z,13Z,16Z,19Z)/22:5(4Z,7Z,10Z,13Z,16Z)/16:0) (SMP0077670); Cardiolipin Biosynthesis CL(16:0/22:6(4Z,7Z,10Z,13Z,16Z,19Z)/22:5(4Z,7Z,10Z,13Z,16Z)/22:5(4Z,7Z,10Z,13Z,16Z)) (SMP0077671)

Protein: Phosphatidate cytidylyltransferase 2 (gene CDS2, UniProt A0JNC1, BMDBP00079) (part 2 of 16)